GRB7 (Homo sapiens): relations recorded in PhosphoSitePlus

GRB7 has its phosphorylation controlled by MAPK8 [PMID 27658202]; PTK2 [PMID 19473962].